elo-5, Protein ELO-5 (Caenorhabditis elegans)
=============================================

Lipid-related gene in the LIPID MAPS Proteome Database (LMP007868). Gene ID 177320. UniProt Q20300.

Synonyms: CELE_F41H10.7
Alternate names: Protein ELO-5
EC Number: 2.3.1.199
Catalytic Activity: A very-long-chain acyl-CoA + malonyl-CoA = CoA + a very-long-chain 3-oxoacyl-CoA + CO(2). {ECO:0000269 PubMed:15340492}.
Disruption Phenotype: Loss of function induces an egg-laying defect from the second day of adulthood with progeny arrested at the larval stage L1. The small larvae maintain morphological integrity and survive for up to 3 to 4 days. Animals had reduced levels of isoheptadecanoate (C17iso) and isopentadecanoate (C15iso). The phenotype could be fully suppressed by feeding with C17iso and partially suppressed by feeding with C15iso. {ECO:0000269 PubMed:15340492}.
Function: Condensing enzyme that elongates saturated and monounsaturated very long chain fatty acids (VLCFAs) and monomethyl branched-chain fatty acids (mmBCFAs). Required for the formation of isopentadecanoate (C15iso) and isoheptadecanoate (C17iso). {ECO:0000269 PubMed:15340492}.
Pathway: Lipid metabolism; fatty acid biosynthesis. {ECO:0000269 PubMed:15340492}.
Similarity: Belongs to the ELO family. {ECO:0000305}.
Subcellular Location: Membrane {ECO:0000305}; Multi-pass membrane protein {ECO:0000305}.
Tissue Specificity: Expressed in the gut and unidentified head cells. {ECO:0000269 PubMed:15340492}.
Reactome pathways: Activation of gene expression by SREBF (SREBP); Fatty Acyl-CoA Biosynthesis; Regulation of cholesterol biosynthesis by SREBP (SREBF); Synthesis of very long-chain fatty acyl-CoAs
GO function: transferase activity (IEA)
GO process: fatty acid biosynthetic process (IEA)
GO component: integral component of membrane (IEA)
Domains: ELO family